Caption: Overview of key altered metabolites found in differentiated SH-SY5Y human cells exposed to high level BMAA (1000 µM) as compared to untreated control cells. Main pathways involved are alanine, aspartate and glutamate metabolism. This map is a graphical adaptation based on pathway maps obtained from MetaboAnalyst (Xia et al. ), metabolites in bold are significantly upregulated as compared to vehicle. Also, see Table for additional information. NAA N-acetylaspartate, l -Asp l-aspartate, l -Asn l-asparagine, ASA argininosuccinate, l -Ala l-alanine, d -Asp d-aspartate, l -Gln l-glutamine, glucosamine-6-P glucosamine-6-phosphate, L-Glu l-glutamate, GABA gamma aminobutyric acid
Paper: β-N-Methylamino-l-alanine (BMAA) perturbs alanine, aspartate and glutamate metabolism pathways in human neuroblastoma cells as determined by metabolic profiling. Mikael K. R. Engskog, et al. Amino Acids. 2017;49(5):905-919. PMC5383692, F6
Pathway figure: Overview of key altered metabolites found in differentiated SH-SY5Y human cells exposed to high level BMAA (1000 µM) as compared to untreated control cells
